Relations of Homo sapiens DHRSX in Comparative Toxicogenomics Database, through Pathway Commons
Pathway Commons computed the links between genes from records about chemicals. Many just mean that two genes share a chemical or a treatment in the cited papers.

DHRSX has its expression controlled by NOG [PMID 27188386].
DHRSX is affected by Arsenic Trioxide [PMID 26705709]; N(alpha)-methyl-L-tryptophan [PMID 31054353]; O-methyleugenol [PMID 32234424]; aflatoxin B1 [PMID 21641981, 22100608]; benzo[a]pyrene [PMID 20064835, 22316170, 26238291, 27195522, 32234424]; benzo[a]pyrene diol epoxide I [PMID 26238291]; bisphenol A [PMID 25047013]; copper(II) sulfate [PMID 19549813]; dorsomorphin [PMID 27188386]; doxorubicin [PMID 29803840]; methylmercury chloride [PMID 28001369]; ozone [PMID 35430440]; silicon dioxide [PMID 25895662]; sunitinib [PMID 31533062]; trichostatin A [PMID 24935251]; valproic acid [PMID 23179753, 24383497, 26272509, 27188386, 28001369, 29154799].